Organism: Homo sapiens
Source: CORUM
Cell line: 293 cell lysates
Purification: coimmunoprecipitation
Reference: PMID 17452648

Subunits (2):
- FGFR1 (fibroblast growth factor receptor 1): Fibroblast growth factor receptor 1
- KLB (klotho beta): Beta-klotho

Complex: FGFR1c-KLB complex
Synonyms: FGFR1c-beta-Klotho complex
Functions: fibroblast growth factor receptor signaling pathway
